Diagram showing curcumin and its potential inhibitory effects on the metabolic pathway of arachidonic acid
Anti-carcinogenic properties of curcumin on colorectal cancer. Jung Park, et al. World J Gastrointest Oncol. 2010 Apr 15;2(4):169-176. PMC2999181, F1

Diagram showing curcumin and its potential inhibitory effects on the metabolic pathway of arachidonic acid. The anti-inflammatory properties of curcumin can be attributed to its effects on many molecular targets, 5-lipoxygenase and cyclooxygenase to name a few. Curcumin has been found to inhibit 5-lipoxygenase in-vitro in a concentration dependent manner in mouse epidermal cells[]. The proposed mechanism of cyclooxygenase (COX) inhibition is believed to be due to the inhibition of Nuclear factor κ-light-chain-enhancer of activated B cells (NF-κB) activation[].
